PPP1R1B (Homo sapiens): relations recorded in Comparative Toxicogenomics Database
Pathway Commons computed the links between genes from records about chemicals. Many just mean that two genes share a chemical or a treatment in the cited papers.

PPP1R1B catalyses a step that follows the step catalysed by ABCB1 [PMID 15861398, 17470401]; ABCG2 [PMID 17470401, 19232821]; AKR1B1 [PMID 17470401, 37257577]; SLC22A4 [PMID 17470401, 37453608]; SLC22A5 [PMID 17470401, 37453608]; SLC29A4 [PMID 17470401, 37453608]; SLC9A1 [PMID 17470401].
PPP1R1B has its expression controlled by NOG [PMID 27188386].
PPP1R1B has its state changed by ARL6IP5 [PMID 21600884]; OPRD1 [PMID 21600884].
PPP1R1B is affected by 17beta-estradiol [PMID 20068009, 23019147]; Aflatoxin B2 alpha [PMID 30157460]; Bisphenol B [PMID 34186270]; acrylamide [PMID 32763439]; aflatoxin B1 [PMID 30157460]; benzo[a]pyrene [PMID 27901495]; bis(2-ethylhexyl) phthalate [PMID 31163220]; bisphenol A [PMID 23019147, 26364221, 32156529, 34947998]; bisphenol F [PMID 34186270]; dorsomorphin [PMID 27188386]; entinostat [PMID 26272509, 27188386]; genistein [PMID 23019147]; morphine; nickel atom [PMID 24768652, 25583101]; rotenone [PMID 29955902]; sodium arsenite [PMID 29301061]; sunitinib [PMID 31533062]; triclosan [PMID 30510588]; zoledronic acid [PMID 24714768].